MNXR181247: alcohol dehydrogenase [NAD(P)+]

Reaction: NADH (MNXM10) + H(+) (MNXM1) + Phellandral (MNXM74856) = (S)-linalool (MNXM1106990) + NAD(+) (MNXM8)
Mass and charge balanced.
Compounds:
- NADH (MNXM10; chebi:57945), C21H27N7O14P2, charge -2, SMILES NC(=O)C1=CN([C@@H]2O[C@H](COP(=O)([O-])OP(=O)([O-])OC[C@H]3O[C@@H](N4C=NC5=C4N=CN=C5N)[C@H](O)[C@@H]3O)[C@@H](O)[C@H]2O)C=CC1
- H(+) (MNXM1; mnx:PROTON), H, charge 1, SMILES [H+]
- Phellandral (MNXM74856; chebi:167401), C10H16O, charge 0, SMILES CC(C)C1CC=C(C=O)CC1
- (S)-linalool (MNXM1106990; chebi:98), C10H18O, charge 0, SMILES C=C[C@@](C)(O)CCC=C(C)C
- NAD(+) (MNXM8; chebi:57540), C21H26N7O14P2, charge -1, SMILES NC(=O)C1=CC=C[N+]([C@@H]2O[C@H](COP(=O)([O-])OP(=O)([O-])OC[C@H]3O[C@@H](N4C=NC5=C4N=CN=C5N)[C@H](O)[C@@H]3O)[C@@H](O)[C@H]2O)=C1
EC numbers: 1.1.1.71 (alcohol dehydrogenase [NAD(P)(+)])

The same reaction in each source database:
- ModelSEED rxn35911 (alcohol dehydrogenase [NAD(P)+]; ALCOHOL-DEHYDROGENASE-NADP+-RXN.c.metaexp.CPD-12467_CPD-8997_NAD_NADH; alcohol dehydrogenase [NAD(P)]; alcohol:NAD(P)+ oxidoreductase; aldehyde reductase (NADPH/NADH); retinal reductase): NAD + (+)-Linalool = NADH + H+ + 4-isopropylcyclohexenecarbaldehyde
